rhoifolin
Homo sapiens, Comparative Toxicogenomics Database, MeSH C089378

Rhoifolin results in decreased phosphorylation of protein:
- AKT1 (PMID 35383226)
- EZR (PMID 34649211)

Rhoifolin results in increased cleavage of protein:
- CASP3 (PMID 35383226)

Rhoifolin results in increased activity of protein:
- CAT (PMID 35383226)

Rhoifolin results in decreased expression of protein:
- TGFB2 (PMID 35383226)

Interactions in context:
- AKT activator SC79 inhibits the reaction [rhoifolin results in decreased phosphorylation of AKT1 protein] (PMID 35383226)
- pyrazolanthrone inhibits the reaction [rhoifolin results in decreased phosphorylation of AKT1 protein] (PMID 35383226)
- rhoifolin inhibits the reaction [Ethanol results in increased expression of BAX mRNA] (PMID 35685625)
- rhoifolin inhibits the reaction [Ethanol results in decreased expression of BCL2 mRNA] (PMID 35685625)
- AKT activator SC79 inhibits the reaction [rhoifolin results in increased cleavage of CASP3 protein] (PMID 35383226)
- pyrazolanthrone inhibits the reaction [rhoifolin results in increased cleavage of CASP3 protein] (PMID 35383226)
- rhoifolin inhibits the reaction [Ethanol results in increased expression of CASP3 protein] (PMID 35685625)
- AKT activator SC79 inhibits the reaction [rhoifolin results in increased activity of CAT protein] (PMID 35383226)
- pyrazolanthrone inhibits the reaction [rhoifolin results in increased activity of CAT protein] (PMID 35383226)
- rhoifolin inhibits the reaction [TGFB1 protein results in decreased expression of CDH1 protein] (PMID 34649211)
- rhoifolin inhibits the reaction [Ethanol results in increased expression of CYP2E1 protein] (PMID 35685625)
- EZR affects the susceptibility to rhoifolin (PMID 34649211)
- rhoifolin inhibits the reaction [EZR protein binds to PODXL protein] (PMID 34649211)
- rhoifolin inhibits the reaction [Ethanol results in increased expression of IL1B mRNA] (PMID 35685625)
- rhoifolin inhibits the reaction [Bleomycin results in increased secretion of IL6 protein] (PMID 28299617)
- rhoifolin inhibits the reaction [Ethanol results in increased expression of IL6 mRNA] (PMID 35685625)
- AKT activator SC79 inhibits the reaction [rhoifolin results in increased expression of and results in increased phosphorylation of MAPK8 protein] (PMID 35383226)
- pyrazolanthrone inhibits the reaction [rhoifolin results in increased expression of and results in increased phosphorylation of MAPK8 protein] (PMID 35383226)
- rhoifolin results in increased expression of and results in increased phosphorylation of MAPK8 protein (PMID 35383226)
- rhoifolin inhibits the reaction [Ethanol results in increased phosphorylation of NFKBIA protein] (PMID 35685625)
- rhoifolin inhibits the reaction [Ethanol results in increased expression of NLRP3 protein] (PMID 35685625)
- rhoifolin inhibits the reaction [Ethanol results in increased phosphorylation of RELA protein] (PMID 35685625)
- rhoifolin results in decreased expression of and results in decreased phosphorylation of SMAD2 protein (PMID 35383226)
- rhoifolin inhibits the reaction [TGFB1 protein results in increased expression of SNAI1 protein] (PMID 34649211)
- rhoifolin inhibits the reaction [TGFB1 protein results in increased expression of SNAI2 protein] (PMID 34649211)
- rhoifolin inhibits the reaction [TGFB1 protein results in increased expression of VIM protein] (PMID 34649211)
- rhoifolin inhibits the reaction [Ethanol results in increased expression of TLR4 protein] (PMID 35685625)
- rhoifolin inhibits the reaction [Ethanol results in increased expression of TNF mRNA] (PMID 35685625)

Effects on cell and tissue processes:
- AKT activator SC79 inhibits the reaction [rhoifolin results in increased negative regulation of cell migration], in Pancreas, Cell Line, Tumor (PMID 35383226)
- pyrazolanthrone inhibits the reaction [rhoifolin results in increased negative regulation of cell migration], in Pancreas, Cell Line, Tumor (PMID 35383226)
- rhoifolin results in increased negative regulation of cell migration, in Pancreas, Cell Line, Tumor (PMID 35383226)
- rhoifolin results in increased negative regulation of cell population proliferation, in Pancreas, Cell Line, Tumor (PMID 35383226)
- AKT activator SC79 inhibits the reaction [[rhoifolin results in increased negative regulation of reactive oxygen species biosynthetic process] which results in decreased abundance of Reactive Oxygen Species], in Pancreas, Cell Line, Tumor (PMID 35383226)
- pyrazolanthrone inhibits the reaction [[rhoifolin results in increased negative regulation of reactive oxygen species biosynthetic process] which results in decreased abundance of Reactive Oxygen Species], in Pancreas, Cell Line, Tumor (PMID 35383226)
- [rhoifolin results in increased negative regulation of reactive oxygen species biosynthetic process] which results in decreased abundance of Reactive Oxygen Species, in Pancreas, Cell Line, Tumor (PMID 35383226)
- rhoifolin results in increased positive regulation of apoptotic process, in Pancreas, Cell Line, Tumor (PMID 35383226)
- AKT activator SC79 inhibits the reaction [rhoifolin results in increased positive regulation of catalase activity], in Pancreas, Cell Line, Tumor (PMID 35383226)
- pyrazolanthrone inhibits the reaction [rhoifolin results in increased positive regulation of catalase activity], in Pancreas, Cell Line, Tumor (PMID 35383226)
- rhoifolin results in increased positive regulation of catalase activity, in Pancreas, Cell Line, Tumor (PMID 35383226)
- rhoifolin inhibits the reaction [TGFB1 protein results in increased positive regulation of cell migration], in Breast, MDA-MB-231 Cells (PMID 34649211)
- rhoifolin inhibits the reaction [TGFB1 protein results in increased positive regulation of epithelial to mesenchymal transition], in Breast, MDA-MB-231 Cells (PMID 34649211)
- AKT activator SC79 inhibits the reaction [rhoifolin results in increased positive regulation of glutathione peroxidase activity], in Pancreas, Cell Line, Tumor (PMID 35383226)
- pyrazolanthrone inhibits the reaction [rhoifolin results in increased positive regulation of glutathione peroxidase activity], in Pancreas, Cell Line, Tumor (PMID 35383226)
- rhoifolin results in increased positive regulation of glutathione peroxidase activity, in Pancreas, Cell Line, Tumor (PMID 35383226)
- AKT activator SC79 inhibits the reaction [rhoifolin results in increased positive regulation of superoxide dismutase activity], in Pancreas, Cell Line, Tumor (PMID 35383226)
- pyrazolanthrone inhibits the reaction [rhoifolin results in increased positive regulation of superoxide dismutase activity], in Pancreas, Cell Line, Tumor (PMID 35383226)
- rhoifolin results in increased positive regulation of superoxide dismutase activity, in Pancreas, Cell Line, Tumor (PMID 35383226)
- rhoifolin inhibits the reaction [TGFB1 protein affects regulation of actin cytoskeleton organization], in Breast, MDA-MB-231 Cells, Actin Cytoskeleton (PMID 34649211)
